Pathway figure: Schematic diagram showing the putative TGFB signaling pathways involved in EndoMT in pulmonary endothelial cells
Paper: Role of Endothelial-Mesenchymal Transition (EndoMT) in the Pathogenesis of Fibrotic Disorders. Sonsoles Piera-Velazquez, et al. Am J Pathol. 2011 Sep;179(3):1074-1080. PMC3157273, F4

Caption: Schematic diagram showing the putative TGF-β signaling pathways involved in EndoMT in pulmonary endothelial cells. Following ligand-initiated activation of the Smad-independent TGF-β pathway, there is phosphorylation of GSK-3β mediated by PKC-δ and the cAbl nonreceptor kinase. Phosphorylation of GSK-3β at serine 9 (ser9) causes its inhibition, which then allows Snail1 to enter the nucleus. Nuclear accumulation of Snail1 results in marked stimulation of Snail1 expression, which then leads to acquisition of the myofibroblast phenotype with stimulation of α-SMA. The inhibition of GSK-3 ser9 phosphorylation by specific inhibition of PKC-δ with rottlerin, or the specific inhibition of c-Abl activity with imatinib, allows GSK-3β to phosphorylate Snail1, targeting it for proteosomal degradation and thus, effectively abolishes the acquisition of the myofibroblastic phenotype and the fibrotic response.
